1,6-anhydro-N-acetylmuramate degradation in Escherichia coli O1:K1 / APEC

Class: Amino-sugar metabolism

Member: Anhydro-N-acetylmuramic acid kinase, gene anmK (Ecok1_15310), UniProt A1ABI5, EC 2.7.1.170
  1,6-anhydro-N-acetyl-beta-muramate + ATP + H2O = N-acetyl-D-muramate 6-phosphate + ADP + H(+) [RHEA:24952]
  Evidence for the pathway: by sequence model
Member: N-acetylmuramic acid 6-phosphate etherase, gene murQ (Ecok1_23390), UniProt A1ADU3, EC 4.2.1.126
  N-acetyl-D-muramate 6-phosphate + H2O = N-acetyl-D-glucosamine 6-phosphate + (R)-lactate [RHEA:26410]
  Function: Specifically catalyzes the cleavage of the D-lactyl ether substituent of MurNAc 6-phosphate, producing GlcNAc 6-phosphate and D-lactate. Together with AnmK, is also required for the utilization of anhydro-N-acetylmuramic acid (anhMurNAc) either imported from the medium or derived from its own cell wall murein, and thus plays a role in cell wall recycling.
  Evidence for the pathway: by sequence model
